Differential Reaction Content Visualizer applied to the biotin metabolism for the Corynebacteria C
Comparative Pathway Analyzer—a web server for comparative analysis, clustering and visualization of metabolic networks in multiple organisms. Sebastian Oehm, et al. Nucleic Acids Res. 2008 Jul 1;36(Web Server issue):W433-W437. PMC2447754, F3

Differential Reaction Content Visualizer applied to the biotin metabolism for the Corynebacteria C. jeikeium (cjk) and C. diphtheriae (cdi) in the first set compared against C. glutamicum (Kyowa Hakko) (cgl), C. efficiens (cef) and C. glutamicum (Bielefeld) (cgb) in the second set. For each box containing an EC number a tooltip lists all KEGG reactions associated to the respective EC number and all organisms this reaction is annotated for. Red organisms belong to set one and blue organisms to set two.
